Il2rg
Organism: Mus musculus
Protein name: Cytokine receptor common subunit gamma

Ligands in cell-cell communication lists:
- Il15 (Interleukin-15): listed by Baccin 2020, Cain 2020, CellTalkDB, ConnectomeDB2025, Ding 2016, NicheNet v1, OmniPath ligrecextra, Yuzwa 2016; inferred from the human pair; stimulation; Interleukin; secreted ligand; curators' verdict: correct; PMID 7759955, 8734356, 28507024, 8568232, 8178155, 15265897, 16189514, 78568232, 11418623, 19710453, 10903799, 23104097, 1526589, 9371812, 8026467
- Il2 (Interleukin-2): listed by Baccin 2020, Cain 2020, CellTalkDB, ConnectomeDB2025, Ding 2016, NicheNet v1, OmniPath ligrecextra, Yuzwa 2016; inferred from the human pair; stimulation; Interleukin; secreted ligand; curators' verdict: correct; PMID 27195783, 8049354, 1631559, 20856220, 26192618, 10662798, 8568232, 16212621, 17371980, 11418623, 15265897, 6164929, 7521688, 10849428, 2965306, 15563472, 21840487, 9625766, 16799562, 26755705, 19833085, 10807786, 7681595, 16477002, 10820393, 22446627, 23124025, 18758473, 8260650, 24829413, 28405498, 22224781, 8006584, 8683106, 16293754, 7512720, 15933202, 15289500, 1825141, 23180781, 7829965, 12095053, 23650441, 23331499, 19528259
- Il4 (Interleukin-4): listed by Baccin 2020, Cain 2020, CellTalkDB, ConnectomeDB2025, Ding 2016, NicheNet v1, OmniPath ligrecextra, Yuzwa 2016; inferred from the human pair; stimulation; Interleukin; secreted ligand; curators' verdict: not expressed; PMID 18243101, 8266078, 7918378, 23103943, 17145710, 11418623, 11815609, 9799097, 31387945
- Il7 (Interleukin-7): listed by Baccin 2020, Cain 2020, CellTalkDB, ConnectomeDB2025, Ding 2016, NicheNet v1, OmniPath ligrecextra, Yuzwa 2016; stimulation; Interleukin; secreted ligand; curators' verdict: correct; PMID 7530740, 11858939, 7522165, 8128231, 8266077, 17145710, 11418623, 9010926, 20089933, 9371812
- Il13 (Interleukin-13): listed by Baccin 2020, Cain 2020, ConnectomeDB2025, Ding 2016, LIANA mouse consensus, NicheNet v1, OmniPath ligrecextra; inferred from the human pair; Interleukin; secreted ligand; curators' verdict: not expressed; PMID 8920992
- Il21 (Interleukin-21): listed by Baccin 2020, Cain 2020, CellTalkDB, ConnectomeDB2025, NicheNet v1, OmniPath ligrecextra, Yuzwa 2016; inferred from the human pair; stimulation; Interleukin; secreted ligand; curators' verdict: not expressed; PMID 11815609, 11418623, 37339051
- Il9 (Interleukin-9): listed by Baccin 2020, Cain 2020, ConnectomeDB2025, Ding 2016, NicheNet v1, OmniPath ligrecextra; inferred from the human pair; stimulation; Interleukin; secreted ligand; curators' verdict: not expressed; PMID 9535918, 7718508, 11418623
- Icam1 (Intercellular adhesion molecule 1): listed by Baccin 2020, Cain 2020, LIANA mouse consensus, NicheNet v1, OmniPath ligrecextra; predicted; membrane ligand; curators' verdict: incorrect; PMID 1976256, 16189514
- Il1rn (Interleukin-1 receptor antagonist protein): listed by OmniPath ligrecextra; inhibition
- Pik3cb (Phosphatidylinositol 4,5-bisphosphate 3-kinase catalytic subunit beta isoform): listed by NicheNet v1; predicted